# Avermectin B1a aglycone + S-Adenosyl-L-methionine <=> Avermectin A1a aglycone + S-Adenosyl-L-homocysteine
KEGG reaction R06477

Equation
Avermectin B1a aglycone + S-Adenosyl-L-methionine <=> Avermectin A1a aglycone + S-Adenosyl-L-homocysteine

Compounds
  S-Adenosyl-L-methionine (C00019, C15H22N6O5S)
  S-Adenosyl-L-homocysteine (C00021, C14H20N6O5S)
  Avermectin B1a aglycone (C11979, C34H48O8)
  Avermectin A1a aglycone (C11980, C35H50O8)

Substrate-product pairs
  S-Adenosyl-L-methionine / S-Adenosyl-L-homocysteine (RC00003)
  Avermectin B1a aglycone / Avermectin A1a aglycone (RC00466)

Pathways
  Biosynthesis of 12-, 14- and 16-membered macrolides (map00522)
  Metabolic pathways (map01100)
  Biosynthesis of secondary metabolites (map01110)

Modules
  Avermectin biosynthesis, 2-methylbutanoyl-CoA/isobutyryl-CoA => 6,8a-Seco-6,8a-deoxy-5-oxoavermectin 1a/1b aglycone => avermectin A1a/B1a/A1b/B1b (M00777)

Enzymes
  (EC 2.1.1.-)

Orthologs
  avermectin B 5-O-methyltransferase (aveD, K14374)

Comment
  C5-O-methyltransferase,AveD
